Organism: Salmonella paratyphi B (strain ATCC BAA-1250 / SPB7)

Sub-pathway: glycine from L-serine
Step 1 of 1: Serine hydroxymethyltransferase, gene glyA (SPAB_00375), UniProt A9N1W0, EC 2.1.2.1
  (6R)-5,10-methylene-5,6,7,8-tetrahydrofolate + glycine + H2O = (6S)-5,6,7,8-tetrahydrofolate + L-serine [RHEA:15481]
  Cofactors: pyridoxal 5'-phosphate
  Location: Cytoplasm
  Evidence for the pathway: by sequence model

Pathway: glycine biosynthesis (amino-acid biosynthesis) in Salmonella paratyphi B (strain ATCC BAA-1250 / SPB7).
